Regulatory mechanisms of SIRT1 on ER stress and NFKB signaling pathways
SIRT1 exerts protective effects by inhibiting endoplasmic reticulum stress and NF-κB signaling pathways. Kaixuan Zhao, et al. Front Cell Dev Biol. 2024;12(NA). PMC11091328, F1

Schematic representation of the regulatory mechanisms of SIRT1 on ER stress and NF-κB signaling pathways. (A) SIRT1 enhances the binding of GRP78 (BiP) to misfolded proteins, facilitating their recognition and dissociation from ER stress sensors (PERK, IRE1, and ATF6). SIRT1 also deacetylates eIF2α, IRE1, and XBP1s, modulating their activities in the UPR pathways. (B) SIRT1 deacetylates the NF-κB p65 subunit (RelA) directly and indirectly through p300, inhibiting NF-κB transcriptional activity. SIRT1 also activates AMPK, which inhibits IKK and NF-κB signaling. Additionally, SIRT1 upregulates the expression of the anti-inflammatory cytokine IL-10, forming a negative feedback loop to suppress NF-κB activity

Text mining of the figure suggests these Homo sapiens genes: XBP1, SIRT1, ATF6, GRP, ATF4
